Metalaxyl-M: biotransformation pathway (enviPath, EAWAG-SOIL)

NOA409045 and CGA67868 are major soil metabolites of metalaxyl-M under aerobic conditions. However, CGA67868 was formed at >10% AR, only at exaggerated dose, not representative of the EU intended GAP. SYN546520 (R enantiomer of racemic CGA108906) was observed at <10% AR in aerobic soils and was observed in lysimeter leachates. CGA62826 (racemic form of NOA409045) was also observed in lysimeter leachates.